Regulated entity: KLHL3
Type: protein
Organism: Homo sapiens
Identifier: Q9UH77
Protein name: Kelch-like protein 3

Curated causal relations that act on it:
AKT (protein family: AKT1, AKT2, AKT3) up-regulates the activity of KLHL3 by phosphorylation at Ser433 (PMNTRRSsVGVGVVE).
  Evidence (PMID 26435498; in vitro; done): Consistent with the fact that S433 is a component of Akt and PKA phosphorylation motifs, in vitro kinase assay demonstrated that Akt and PKA can phosphorylate KLHL3 at S433, that was previously reported to be phosphorylated by PKC.

PKA (protein family: PRKACA, PRKACG, PRKACB) up-regulates the activity of KLHL3 by phosphorylation at Ser433 (PMNTRRSsVGVGVVE).
  Evidence (PMID 26435498; in vitro; done): Consistent with the fact that S433 is a component of Akt and PKA phosphorylation motifs, in vitro kinase assay demonstrated that Akt and PKA can phosphorylate KLHL3 at S433, that was previously reported to be phosphorylated by PKC.

PKC (protein family: PRKCG, PRKCB, PRKCA, PRKCH, PRKCI, PRKCE, PRKCQ, PRKCZ, PRKCD) stabilizes KLHL3 by phosphorylation at Ser433 (PMNTRRSsVGVGVVE).
  Evidence (PMID 25313067; Chlorocebus aethiops, COS-7 cell; done): We show that KLHL3 is phosphorylated at serine 433 in the Kelch domain (a site frequently mutated in hypertension with hyperkalemia) by protein kinase C in cultured cells and that this phosphorylation prevents WNK4 binding and degradation.